L-serine(in) + Na(+)(in) = L-serine(out) + Na(+)(out)
Rhea reaction RHEA:29575

Left side:
- L-serine [L-serine zwitterion] (inside): CHEBI:33384; formula C3H7NO3, charge 0; SMILES [NH3+][C@@H](CO)C(=O)[O-]
- Na(+) [sodium(1+)] (inside): CHEBI:29101; formula Na, charge 1; SMILES [Na+]
Right side:
- L-serine [L-serine zwitterion] (outside): CHEBI:33384; formula C3H7NO3, charge 0; SMILES [NH3+][C@@H](CO)C(=O)[O-]
- Na(+) [sodium(1+)] (outside): CHEBI:29101; formula Na, charge 1; SMILES [Na+]
Reaction SMILES (left to right): [NH3+][C@@H](CO)C(=O)[O-].[Na+]>>[NH3+][C@@H](CO)C(=O)[O-].[Na+]
Status: approved, transport across a membrane, chemically balanced.
Cross-references: Reactome R-HSA-352059.3; Reactome R-HSA-352108.3; Reactome R-HSA-352119.3; Reactome R-HSA-352347.3; Reactome R-HSA-375473.3; EcoCyc RXN0-4083; MetaCyc RXN0-4083

Enzymes curated in Swiss-Prot (176 proteins, 160 organisms):
- Escherichia coli (strain K12): sstT, Serine/threonine transporter SstT (P0AGE4; physiological direction right-to-left; experimental; PMID:12097162, PMID:9852024)
- Homo sapiens (Human): SLC6A19, Sodium-dependent neutral amino acid transporter B(0)AT1 (Q695T7; experimental; PMID:15286787); SLC38A4, Sodium-coupled neutral amino acid transporter 4 (Q969I6; physiological direction right-to-left; experimental; PMID:33928121); SLC38A2, Sodium-coupled neutral amino acid symporter 2 (Q96QD8; physiological direction right-to-left; by similarity); SLC38A1, Sodium-coupled neutral amino acid symporter 1 (Q9H2H9; physiological direction right-to-left; by similarity); SLC6A15, Sodium-dependent neutral amino acid transporter B(0)AT2 (Q9H2J7; experimental; PMID:16226721)
- Mus musculus (Mouse): Slc6a15, Sodium-dependent neutral amino acid transporter B(0)AT2 (Q8BG16; experimental; PMID:16185194); Slc38a2, Sodium-coupled neutral amino acid symporter 2 (Q8CFE6; physiological direction right-to-left; by similarity); Slc38a1, Sodium-coupled neutral amino acid symporter 1 (Q8K2P7; physiological direction right-to-left; by similarity); Slc38a4, Sodium-coupled neutral amino acid transporter 4 (Q8R1S9; physiological direction right-to-left; by similarity); Slc6a19, Sodium-dependent neutral amino acid transporter B(0)AT1 (Q9D687; by similarity)
- Rattus norvegicus (Rat): Slc6a15, Sodium-dependent neutral amino acid transporter B(0)AT2 (Q08469; by similarity); Slc6a19, Sodium-dependent neutral amino acid transporter B(0)AT1 (Q2A865; by similarity); Slc38a4, Sodium-coupled neutral amino acid transporter 4 (Q9EQ25; physiological direction right-to-left; experimental; PMID:11118514); Slc38a2, Sodium-coupled neutral amino acid symporter 2 (Q9JHE5; physiological direction right-to-left; experimental; PMID:10747860, PMID:10859363, PMID:16629640); Slc38a1, Sodium-coupled neutral amino acid symporter 1 (Q9JM15; physiological direction right-to-left; experimental; PMID:11692272, PMID:11756489, PMID:12684517)
- Acidovorax sp. (strain JS42): sstT, Serine/threonine transporter SstT (A1W857; physiological direction right-to-left; by sequence model)
- Acinetobacter baumannii (strain AB0057): sstT, Serine/threonine transporter SstT (B7I4Z5; physiological direction right-to-left; by sequence model)
- Acinetobacter baumannii (strain AB307-0294): sstT, Serine/threonine transporter SstT (B7H3P4; physiological direction right-to-left; by sequence model)
- Acinetobacter baumannii (strain ACICU): sstT, Serine/threonine transporter SstT (B2HZB0; physiological direction right-to-left; by sequence model)
- Acinetobacter baumannii (strain ATCC 17978 / DSM 105126 / CIP 53.77 / LMG 1025 / NCDC KC755 / 5377): sstT, Serine/threonine transporter SstT (A3M4X1; physiological direction right-to-left; by sequence model)
- Acinetobacter baumannii (strain AYE): sstT, Serine/threonine transporter SstT (B0VCY6; physiological direction right-to-left; by sequence model)
- Acinetobacter baumannii (strain SDF): sstT, Serine/threonine transporter SstT (B0VR07; physiological direction right-to-left; by sequence model)
- Acinetobacter baylyi (strain ATCC 33305 / BD413 / ADP1): sstT, Serine/threonine transporter SstT (Q6FB65; physiological direction right-to-left; by sequence model)
- Actinobacillus pleuropneumoniae serotype 3 (strain JL03): sstT, Serine/threonine transporter SstT (B0BP47; physiological direction right-to-left; by sequence model)
- Actinobacillus pleuropneumoniae serotype 5b (strain L20): sstT, Serine/threonine transporter SstT (A3N0C9; physiological direction right-to-left; by sequence model)
- Actinobacillus pleuropneumoniae serotype 7 (strain AP76): sstT, Serine/threonine transporter SstT (B3GXM1; physiological direction right-to-left; by sequence model)
- Actinobacillus succinogenes (strain ATCC 55618 / DSM 22257 / CCUG 43843 / 130Z): sstT, Serine/threonine transporter SstT (A6VMW8; physiological direction right-to-left; by sequence model)
- Aeromonas hydrophila subsp. hydrophila (strain ATCC 7966 / DSM 30187 / BCRC 13018 / CCUG 14551 / JCM 1027 / KCTC 2358 / NCIMB 9240 / NCTC 8049): sstT, Serine/threonine transporter SstT (A0KL02; physiological direction right-to-left; by sequence model)
- Aeromonas salmonicida (strain A449): sstT, Serine/threonine transporter SstT (A4SN74; physiological direction right-to-left; by sequence model)
- Aliivibrio fischeri (strain ATCC 700601 / ES114) (Vibrio fischeri): sstT, Serine/threonine transporter SstT (Q5DZC3; physiological direction right-to-left; by sequence model)
- Bifidobacterium adolescentis (strain ATCC 15703 / DSM 20083 / NCTC 11814 / E194a): sstT, Serine/threonine transporter SstT (A1A0M3; physiological direction right-to-left; by sequence model)
- Bos taurus (Bovine): SLC38A2, Sodium-coupled neutral amino acid symporter 2 (A2VE31; physiological direction right-to-left; by similarity); SLC6A15, Sodium-dependent neutral amino acid transporter B(0)AT2 (Q9XS59; by similarity)
- Campylobacter fetus subsp. fetus (strain 82-40): sstT, Serine/threonine transporter SstT (A0RNW2; physiological direction right-to-left; by sequence model)
- Campylobacter hominis (strain ATCC BAA-381 / DSM 21671 / CCUG 45161 / LMG 19568 / NCTC 13146 / CH001A): sstT, Serine/threonine transporter SstT (A7I2B9; physiological direction right-to-left; by sequence model)
- Campylobacter jejuni (strain RM1221): sstT, Serine/threonine transporter SstT (Q5HU07; physiological direction right-to-left; by sequence model)
- Campylobacter jejuni subsp. doylei (strain ATCC BAA-1458 / RM4099 / 269.97): sstT, Serine/threonine transporter SstT (A7H2R0; physiological direction right-to-left; by sequence model)
- Campylobacter jejuni subsp. jejuni serotype O:2 (strain ATCC 700819 / NCTC 11168): sstT, Serine/threonine transporter SstT (Q0P9F7; physiological direction right-to-left; by sequence model)
- Campylobacter jejuni subsp. jejuni serotype O:23/36 (strain 81-176): sstT, Serine/threonine transporter SstT (A1W084; physiological direction right-to-left; by sequence model)
- Campylobacter jejuni subsp. jejuni serotype O:6 (strain 81116 / NCTC 11828): sstT, Serine/threonine transporter SstT (A8FMF0; physiological direction right-to-left; by sequence model)
- Campylobacter lari (strain RM2100 / D67 / ATCC BAA-1060): sstT, Serine/threonine transporter SstT (B9KCT5; physiological direction right-to-left; by sequence model)
- Chromohalobacter israelensis (strain ATCC BAA-138 / DSM 3043 / CIP 106854 / NCIMB 13768 / 1H11) (Chromohalobacter salexigens): sstT, Serine/threonine transporter SstT (Q1QTI8; physiological direction right-to-left; by sequence model)
- Citrobacter koseri (strain ATCC BAA-895 / CDC 4225-83 / SGSC4696): sstT, Serine/threonine transporter SstT (A8APY4; physiological direction right-to-left; by sequence model)
- Colwellia psychrerythraea (strain 34H / ATCC BAA-681) (Vibrio psychroerythus): sstT, Serine/threonine transporter SstT (Q485F0; physiological direction right-to-left; by sequence model)
- Cronobacter sakazakii (strain ATCC BAA-894) (Enterobacter sakazakii): sstT, Serine/threonine transporter SstT (A7MIT0; physiological direction right-to-left; by sequence model)
- Danio rerio (Zebrafish) (Brachydanio rerio): slc38a2, Sodium-coupled neutral amino acid symporter 2 (Q5SPB1; physiological direction right-to-left; by similarity)
- Desulfitobacterium hafniense (strain Y51): sstT, Serine/threonine transporter SstT (Q24XD0; physiological direction right-to-left; by sequence model)
- Desulfotalea psychrophila (strain LSv54 / DSM 12343): sstT, Serine/threonine transporter SstT (Q6AS08; physiological direction right-to-left; by sequence model)
- Ectopseudomonas mendocina (strain ymp) (Pseudomonas mendocina): sstT, Serine/threonine transporter SstT (A4XW98; physiological direction right-to-left; by sequence model)
- Edwardsiella ictaluri (strain 93-146): sstT, Serine/threonine transporter SstT (C5BH58; physiological direction right-to-left; by sequence model)
- Enterobacter sp. (strain 638): sstT, Serine/threonine transporter SstT (A4WES2; physiological direction right-to-left; by sequence model)
- Enterococcus faecalis (strain ATCC 700802 / V583): sstT, Serine/threonine transporter SstT (Q82ZN5; physiological direction right-to-left; by sequence model)
- Erwinia tasmaniensis (strain DSM 17950 / CFBP 7177 / CIP 109463 / NCPPB 4357 / Et1/99): sstT, Serine/threonine transporter SstT (B2VDB2; physiological direction right-to-left; by sequence model)
- Escherichia coli (strain UTI89 / UPEC): sstT, Serine/threonine transporter SstT (Q1R6P1; physiological direction right-to-left; by sequence model)
- Escherichia coli O157:H7: sstT, Serine/threonine transporter SstT (P0AGE5; physiological direction right-to-left; by sequence model)
- Escherichia coli O1:K1 / APEC: sstT, Serine/threonine transporter SstT (A1AG06; physiological direction right-to-left; by sequence model)
- Escherichia coli O6:H1 (strain CFT073 / ATCC 700928 / UPEC): sstT, Serine/threonine transporter SstT (Q8FDE0; physiological direction right-to-left; by sequence model)
- Escherichia coli O6:K15:H31 (strain 536 / UPEC): sstT, Serine/threonine transporter SstT (Q0TD17; physiological direction right-to-left; by sequence model)
- Gallus gallus (Chicken): SLC38A2, Sodium-coupled neutral amino acid symporter 2 (Q5F468; physiological direction right-to-left; by similarity)
- Geobacillus thermodenitrificans (strain NG80-2): sstT, Serine/threonine transporter SstT (A4IK45; physiological direction right-to-left; by sequence model)
- Glaesserella parasuis serovar 5 (strain SH0165) (Haemophilus parasuis): sstT, Serine/threonine transporter SstT (B8F3C3; physiological direction right-to-left; by sequence model)
- Haemophilus ducreyi (strain 35000HP / ATCC 700724): sstT, Serine/threonine transporter SstT (Q7VLY3; physiological direction right-to-left; by sequence model)
- Haemophilus influenzae (strain 86-028NP): sstT, Serine/threonine transporter SstT (Q4QKQ5; physiological direction right-to-left; by sequence model)
- Haemophilus influenzae (strain ATCC 51907 / DSM 11121 / KW20 / Rd): sstT, Serine/threonine transporter SstT (P45246; physiological direction right-to-left; by sequence model)
- Haemophilus influenzae (strain PittEE): sstT, Serine/threonine transporter SstT (A5UCD6; physiological direction right-to-left; by sequence model)
- Haemophilus influenzae (strain PittGG): sstT, Serine/threonine transporter SstT (A5UEG3; physiological direction right-to-left; by sequence model)
- Histophilus somni (strain 129Pt) (Haemophilus somnus): sstT, Serine/threonine transporter SstT (Q0I455; physiological direction right-to-left; by sequence model)
- Histophilus somni (strain 2336) (Haemophilus somnus): sstT, Serine/threonine transporter SstT (B0UT97; physiological direction right-to-left; by sequence model)
- Klebsiella pneumoniae subsp. pneumoniae (strain ATCC 700721 / MGH 78578): sstT, Serine/threonine transporter SstT (A6TEC8; physiological direction right-to-left; by sequence model)
- Klebsiella variicola (strain 342) (Klebsiella pneumoniae): sstT, Serine/threonine transporter SstT (B5XTX0; physiological direction right-to-left; by sequence model)
- Lacticaseibacillus casei (strain BL23) (Lactobacillus casei): sstT, Serine/threonine transporter SstT (B3W6Y1; physiological direction right-to-left; by sequence model)
- Lacticaseibacillus paracasei (strain ATCC 334 / BCRC 17002 / CCUG 31169 / CIP 107868 / KCTC 3260 / NRRL B-441) (Lactobacillus paracasei): sstT, Serine/threonine transporter SstT (Q03BE8; physiological direction right-to-left; by sequence model)
- Laribacter hongkongensis (strain HLHK9): sstT, Serine/threonine transporter SstT (C1D5J3; physiological direction right-to-left; by sequence model)
- Mannheimia succiniciproducens (strain KCTC 0769BP / MBEL55E): sstT, Serine/threonine transporter SstT (Q65UC1; physiological direction right-to-left; by sequence model)
- Marinobacter nauticus (strain ATCC 700491 / DSM 11845 / VT8) (Marinobacter aquaeolei): sstT, Serine/threonine transporter SstT (A1U277; physiological direction right-to-left; by sequence model)
- Neisseria gonorrhoeae (strain ATCC 700825 / FA 1090): sstT, Serine/threonine transporter SstT (Q5F5G9; physiological direction right-to-left; by sequence model)
- Neisseria gonorrhoeae (strain NCCP11945): sstT, Serine/threonine transporter SstT (B4RQT5; physiological direction right-to-left; by sequence model)
- Neisseria meningitidis serogroup A / serotype 4A (strain DSM 15465 / Z2491): sstT, Serine/threonine transporter SstT (A1IPD7; physiological direction right-to-left; by sequence model)
- Neisseria meningitidis serogroup B (strain ATCC BAA-335 / MC58): sstT, Serine/threonine transporter SstT (Q9JXB8; physiological direction right-to-left; by sequence model)
- Neisseria meningitidis serogroup C (strain 053442): sstT, Serine/threonine transporter SstT (A9M4B4; physiological direction right-to-left; by sequence model)
- Neisseria meningitidis serogroup C / serotype 2a (strain ATCC 700532 / DSM 15464 / FAM18): sstT, Serine/threonine transporter SstT (A1KWK2; physiological direction right-to-left; by sequence model)
- Pan paniscus (Pygmy chimpanzee) (Bonobo): SLC38A2, Sodium-coupled neutral amino acid symporter 2 (A1YG32; physiological direction right-to-left; by similarity)
- Pasteurella multocida (strain Pm70): sstT, Serine/threonine transporter SstT (Q9CMD9; physiological direction right-to-left; by sequence model)
- Pectobacterium atrosepticum (strain SCRI 1043 / ATCC BAA-672) (Erwinia carotovora subsp. atroseptica): sstT, Serine/threonine transporter SstT (Q6D9G4; physiological direction right-to-left; by sequence model)
- Pectobacterium carotovorum subsp. carotovorum (strain PC1): sstT, Serine/threonine transporter SstT (C6DKF1; physiological direction right-to-left; by sequence model)
- Photobacterium profundum (strain SS9): sstT, Serine/threonine transporter SstT (Q6LG82; physiological direction right-to-left; by sequence model)
- Photorhabdus laumondii subsp. laumondii (strain DSM 15139 / CIP 105565 / TT01) (Photorhabdus luminescens subsp. laumondii): sstT, Serine/threonine transporter SstT (Q7N0A2; physiological direction right-to-left; by sequence model)
- Pongo abelii (Sumatran orangutan) (Pongo pygmaeus abelii): SLC38A1, Sodium-coupled neutral amino acid symporter 1 (Q5R443; physiological direction right-to-left; by similarity); SLC6A19, Sodium-dependent neutral amino acid transporter B(0)AT1 (Q5R6J1; by similarity); SLC6A15, Sodium-dependent neutral amino acid transporter B(0)AT2 (Q5R9C2; by similarity); SLC38A4, Sodium-coupled neutral amino acid transporter 4 (Q5RE87; physiological direction right-to-left; by similarity)
- Proteus mirabilis (strain HI4320): sstT, Serine/threonine transporter SstT (B4EXQ1; physiological direction right-to-left; by sequence model)
- Pseudomonas aeruginosa (strain ATCC 15692 / DSM 22644 / CIP 104116 / JCM 14847 / LMG 12228 / 1C / PRS 101 / PAO1): sstT, Serine/threonine transporter SstT (Q9I273; physiological direction right-to-left; by sequence model)
- Pseudomonas aeruginosa (strain LESB58): sstT, Serine/threonine transporter SstT (B7VA62; physiological direction right-to-left; by sequence model)
- Pseudomonas aeruginosa (strain UCBPP-PA14): sstT, Serine/threonine transporter SstT (Q02LI9; physiological direction right-to-left; by sequence model)
- Pseudomonas entomophila (strain DSM 28517 / CCUG 61470 / CECT 7985 / L48): sstT, Serine/threonine transporter SstT (Q1IB53; physiological direction right-to-left; by sequence model)
- Pseudomonas fluorescens (strain ATCC BAA-477 / NRRL B-23932 / Pf-5): sstT, Serine/threonine transporter SstT (Q4K9I6; physiological direction right-to-left; by sequence model)
- Pseudomonas fluorescens (strain Pf0-1): sstT, Serine/threonine transporter SstT (Q3K9V7; physiological direction right-to-left; by sequence model)
- Pseudomonas paraeruginosa (strain DSM 24068 / PA7) (Pseudomonas aeruginosa (strain PA7)): sstT, Serine/threonine transporter SstT (A6V6C0; physiological direction right-to-left; by sequence model)
- Pseudomonas putida (strain ATCC 47054 / DSM 6125 / CFBP 8728 / NCIMB 11950 / KT2440): sstT, Serine/threonine transporter SstT (Q88K49; physiological direction right-to-left; by sequence model)
- Pseudomonas putida (strain ATCC 700007 / DSM 6899 / JCM 31910 / BCRC 17059 / LMG 24140 / F1): sstT, Serine/threonine transporter SstT (A5W5G7; physiological direction right-to-left; by sequence model)
- Pseudomonas putida (strain GB-1): sstT, Serine/threonine transporter SstT (B0KLP3; physiological direction right-to-left; by sequence model)
- Pseudomonas putida (strain W619): sstT, Serine/threonine transporter SstT (B1JAB5; physiological direction right-to-left; by sequence model)
- Psychrobacter arcticus (strain DSM 17307 / VKM B-2377 / 273-4): sstT, Serine/threonine transporter SstT (Q4FVP3; physiological direction right-to-left; by sequence model)
- Psychrobacter cryohalolentis (strain ATCC BAA-1226 / DSM 17306 / VKM B-2378 / K5): sstT, Serine/threonine transporter SstT (Q1QES0; physiological direction right-to-left; by sequence model)
- Psychrobacter sp. (strain PRwf-1): sstT, Serine/threonine transporter SstT (A5WBH0; physiological direction right-to-left; by sequence model)
- Psychromonas ingrahamii (strain DSM 17664 / CCUG 51855 / 37): sstT, Serine/threonine transporter SstT (A1SS94; physiological direction right-to-left; by sequence model)
- Salmonella agona (strain SL483): sstT, Serine/threonine transporter SstT (B5F6N2; physiological direction right-to-left; by sequence model)
- Salmonella arizonae (strain ATCC BAA-731 / CDC346-86 / RSK2980): sstT, Serine/threonine transporter SstT (A9MPT8; physiological direction right-to-left; by sequence model)
- Salmonella choleraesuis (strain SC-B67): sstT, Serine/threonine transporter SstT (Q57JN4; physiological direction right-to-left; by sequence model)
- Salmonella dublin (strain CT_02021853): sstT, Serine/threonine transporter SstT (B5FHW0; physiological direction right-to-left; by sequence model)
- Salmonella enteritidis PT4 (strain P125109): sstT, Serine/threonine transporter SstT (B5QZQ4; physiological direction right-to-left; by sequence model)
- Salmonella heidelberg (strain SL476): sstT, Serine/threonine transporter SstT (B4TIV3; physiological direction right-to-left; by sequence model)
- Salmonella newport (strain SL254): sstT, Serine/threonine transporter SstT (B4T695; physiological direction right-to-left; by sequence model)
- Salmonella paratyphi A (strain AKU_12601): sstT, Serine/threonine transporter SstT (B5BGE1; physiological direction right-to-left; by sequence model)
- Salmonella paratyphi A (strain ATCC 9150 / SARB42): sstT, Serine/threonine transporter SstT (Q5PCA7; physiological direction right-to-left; by sequence model)
- Salmonella paratyphi B (strain ATCC BAA-1250 / SPB7): sstT, Serine/threonine transporter SstT (A9N608; physiological direction right-to-left; by sequence model)
- Salmonella paratyphi C (strain RKS4594): sstT, Serine/threonine transporter SstT (C0PYZ8; physiological direction right-to-left; by sequence model)
- Salmonella schwarzengrund (strain CVM19633): sstT, Serine/threonine transporter SstT (B4TVV9; physiological direction right-to-left; by sequence model)
- Salmonella typhi: sstT, Serine/threonine transporter SstT (Q8Z3L4; physiological direction right-to-left; by sequence model)
- Salmonella typhimurium (strain LT2 / SGSC1412 / ATCC 700720): sstT, Serine/threonine transporter SstT (Q8ZLX1; physiological direction right-to-left; by sequence model)
- Serratia proteamaculans (strain 568): sstT, Serine/threonine transporter SstT (A8GJX3; physiological direction right-to-left; by sequence model)
- Shewanella amazonensis (strain ATCC BAA-1098 / SB2B): sstT, Serine/threonine transporter SstT (A1S7P9; physiological direction right-to-left; by sequence model)
- Shewanella denitrificans (strain OS217 / ATCC BAA-1090 / DSM 15013): sstT, Serine/threonine transporter SstT (Q12L71; physiological direction right-to-left; by sequence model)
- Shewanella frigidimarina (strain NCIMB 400): sstT, Serine/threonine transporter SstT (Q07ZL7; physiological direction right-to-left; by sequence model)
- Shewanella halifaxensis (strain HAW-EB4): sstT, Serine/threonine transporter SstT (B0TNC7; physiological direction right-to-left; by sequence model)
- Shewanella loihica (strain ATCC BAA-1088 / PV-4): sstT, Serine/threonine transporter SstT (A3QCX7; physiological direction right-to-left; by sequence model)
- Shewanella oneidensis (strain ATCC 700550 / JCM 31522 / CIP 106686 / LMG 19005 / NCIMB 14063 / MR-1): sstT, Serine/threonine transporter SstT (Q8ECL5; physiological direction right-to-left; by sequence model)
- Shewanella pealeana (strain ATCC 700345 / ANG-SQ1): sstT, Serine/threonine transporter SstT (A8H2K2; physiological direction right-to-left; by sequence model)
- Shewanella sp. (strain ANA-3): sstT, Serine/threonine transporter SstT (A0KV41; physiological direction right-to-left; by sequence model)
- Shewanella sp. (strain MR-4): sstT, Serine/threonine transporter SstT (Q0HKG6; physiological direction right-to-left; by sequence model)
- Shewanella sp. (strain MR-7): sstT, Serine/threonine transporter SstT (Q0HWR8; physiological direction right-to-left; by sequence model)
- Shewanella sp. (strain W3-18-1): sstT, Serine/threonine transporter SstT (A1RI59; physiological direction right-to-left; by sequence model)
- Shewanella woodyi (strain ATCC 51908 / MS32): sstT, Serine/threonine transporter SstT (B1KNF6; physiological direction right-to-left; by sequence model)
- Shigella boydii serotype 4 (strain Sb227): sstT, Serine/threonine transporter SstT (Q31WU4; physiological direction right-to-left; by sequence model)
- Shigella dysenteriae serotype 1 (strain Sd197): sstT, Serine/threonine transporter SstT (Q32BN2; physiological direction right-to-left; by sequence model)
- Shigella flexneri: sstT, Serine/threonine transporter SstT (Q83Q34; physiological direction right-to-left; by sequence model)
- Shigella flexneri serotype 5b (strain 8401): sstT, Serine/threonine transporter SstT (Q0T0H9; physiological direction right-to-left; by sequence model)
- Shigella sonnei (strain Ss046): sstT, Serine/threonine transporter SstT (Q3YXE2; physiological direction right-to-left; by sequence model)
- Streptococcus agalactiae serotype III (strain NEM316): sstT, Serine/threonine transporter SstT (Q8E3S4; physiological direction right-to-left; by sequence model)
- Streptococcus agalactiae serotype Ia (strain ATCC 27591 / A909 / CDC SS700): sstT, Serine/threonine transporter SstT (Q3JZQ1; physiological direction right-to-left; by sequence model)
- Streptococcus agalactiae serotype V (strain ATCC BAA-611 / 2603 V/R): sstT, Serine/threonine transporter SstT (Q8DY58; physiological direction right-to-left; by sequence model)
- Streptococcus equi subsp. equi (strain 4047): sstT, Serine/threonine transporter SstT (C0M824; physiological direction right-to-left; by sequence model)
- Streptococcus equi subsp. zooepidemicus (strain H70): sstT, Serine/threonine transporter SstT (C0MG44; physiological direction right-to-left; by sequence model)
- Streptococcus equi subsp. zooepidemicus (strain MGCS10565): sstT, Serine/threonine transporter SstT (B4U4T7; physiological direction right-to-left; by sequence model)
- Streptococcus pyogenes serotype M1: sstT, Serine/threonine transporter SstT (Q9A1E0; physiological direction right-to-left; by sequence model)
- Streptococcus pyogenes serotype M12 (strain MGAS2096): sstT, Serine/threonine transporter SstT (Q1JDG4; physiological direction right-to-left; by sequence model)
- Streptococcus pyogenes serotype M12 (strain MGAS9429): sstT, Serine/threonine transporter SstT (Q1JND7; physiological direction right-to-left; by sequence model)
- Streptococcus pyogenes serotype M18 (strain MGAS8232): sstT, Serine/threonine transporter SstT (Q8P2K3; physiological direction right-to-left; by sequence model)
- Streptococcus pyogenes serotype M2 (strain MGAS10270): sstT, Serine/threonine transporter SstT (Q1JII6; physiological direction right-to-left; by sequence model)
- Streptococcus pyogenes serotype M28 (strain MGAS6180): sstT, Serine/threonine transporter SstT (Q48V75; physiological direction right-to-left; by sequence model)
- Streptococcus pyogenes serotype M3 (strain ATCC BAA-595 / MGAS315): sstT, Serine/threonine transporter SstT (P0DF78; physiological direction right-to-left; by sequence model)
- Streptococcus pyogenes serotype M3 (strain SSI-1): sstT, Serine/threonine transporter SstT (P0DF79; physiological direction right-to-left; by sequence model)
- Streptococcus pyogenes serotype M4 (strain MGAS10750): sstT, Serine/threonine transporter SstT (Q1J8E1; physiological direction right-to-left; by sequence model)
- Streptococcus pyogenes serotype M5 (strain Manfredo): sstT, Serine/threonine transporter SstT (A2RGC2; physiological direction right-to-left; by sequence model)
- Streptococcus pyogenes serotype M6 (strain ATCC BAA-946 / MGAS10394): sstT, Serine/threonine transporter SstT (Q5XDS5; physiological direction right-to-left; by sequence model)
- Streptococcus suis (strain 05ZYH33): sstT, Serine/threonine transporter SstT (A4VWE0; physiological direction right-to-left; by sequence model)
- Streptococcus suis (strain 98HAH33): sstT, Serine/threonine transporter SstT (A4W2P4; physiological direction right-to-left; by sequence model)
- Streptococcus thermophilus (strain ATCC BAA-250 / LMG 18311): sstT, Serine/threonine transporter SstT (Q5M5Z0; physiological direction right-to-left; by sequence model)
- Streptococcus thermophilus (strain ATCC BAA-491 / LMD-9): sstT, Serine/threonine transporter SstT (Q03MC5; physiological direction right-to-left; by sequence model)
- Streptococcus thermophilus (strain CNRZ 1066): sstT, Serine/threonine transporter SstT (Q5M1F4; physiological direction right-to-left; by sequence model)
- Stutzerimonas stutzeri (strain A1501) (Pseudomonas stutzeri): sstT, Serine/threonine transporter SstT (A4VKR4; physiological direction right-to-left; by sequence model)
- Tolumonas auensis (strain DSM 9187 / NBRC 110442 / TA 4): sstT, Serine/threonine transporter SstT (C4L975; physiological direction right-to-left; by sequence model)
- Vibrio cholerae serotype O1 (strain ATCC 39315 / El Tor Inaba N16961): sstT, Serine/threonine transporter SstT (Q9KNC9; physiological direction right-to-left; by sequence model)
- Vibrio parahaemolyticus serotype O3:K6 (strain RIMD 2210633): sstT, Serine/threonine transporter SstT (Q87FP8; physiological direction right-to-left; by sequence model)
- Vibrio vulnificus (strain CMCP6): sstT, Serine/threonine transporter SstT (Q8D4Q1; physiological direction right-to-left; by sequence model)
- Vibrio vulnificus (strain YJ016): sstT, Serine/threonine transporter SstT (Q7MGA3; physiological direction right-to-left; by sequence model)
- Xenopus tropicalis (Western clawed frog) (Silurana tropicalis): slc38a2, Sodium-coupled neutral amino acid symporter 2 (Q5XH90; physiological direction right-to-left; by similarity)
- Yersinia enterocolitica serotype O:8 / biotype 1B (strain NCTC 13174 / 8081): sstT, Serine/threonine transporter SstT (A1JR18; physiological direction right-to-left; by sequence model)
- Yersinia pestis: sstT, Serine/threonine transporter SstT (Q0WJ82; physiological direction right-to-left; by sequence model)
- Yersinia pestis (strain Pestoides F): sstT, Serine/threonine transporter SstT (A4THM4; physiological direction right-to-left; by sequence model)
- Yersinia pestis bv. Antiqua (strain Antiqua): sstT, Serine/threonine transporter SstT (Q1C306; physiological direction right-to-left; by sequence model)
- Yersinia pestis bv. Antiqua (strain Nepal516): sstT, Serine/threonine transporter SstT (Q1CMJ5; physiological direction right-to-left; by sequence model)
- Yersinia pseudotuberculosis serotype I (strain IP32953): sstT, Serine/threonine transporter SstT (Q665P2; physiological direction right-to-left; by sequence model)
- Yersinia pseudotuberculosis serotype O:1b (strain IP 31758): sstT, Serine/threonine transporter SstT (A7FE10; physiological direction right-to-left; by sequence model)

Literature: PMID:9852024, PMID:16226721, PMID:11118514, PMID:12097162, PMID:16185194, PMID:33928121, PMID:8340364, PMID:11414754, PMID:12684517, PMID:15286787
